Pathway: glutathione biosynthesis
Organism: Erwinia tasmaniensis (strain DSM 17950 / CFBP 7177 / CIP 109463 / NCPPB 4357 / Et1/99)

Class: Sulfur metabolism

Sub-pathway: glutathione from L-cysteine and L-glutamate
Step 1 of 2: Glutamate--cysteine ligase, gene gshA (ETA_26620), UniProt B2VHD0, EC 6.3.2.2
  L-cysteine + L-glutamate + ATP = gamma-L-glutamyl-L-cysteine + ADP + phosphate + H(+) [RHEA:13285]
  Evidence for the pathway: by sequence model
